Pathway: L-tryptophan biosynthesis
Organism: Priestia megaterium (strain ATCC 12872 / QMB1551) (Bacillus megaterium)

Class: Amino-acid biosynthesis

Sub-pathway: L-tryptophan from chorismate
Step 2 of 5: Anthranilate phosphoribosyltransferase, gene trpD (BMQ_4322), UniProt P70936, EC 2.4.2.18
  N-(5-phospho-beta-D-ribosyl)anthranilate + diphosphate = 5-phospho-alpha-D-ribose 1-diphosphate + anthranilate [RHEA:11768]
  Cofactors: Mg(2+)
  Function: Catalyzes the transfer of the phosphoribosyl group of 5-phosphorylribose-1-pyrophosphate (PRPP) to anthranilate to yield N-(5'-phosphoribosyl)-anthranilate (PRA).
  Evidence for the pathway: by sequence model
Step 3 of 5: N-(5'-phosphoribosyl)anthranilate isomerase, gene trpF (BMQ_4320), UniProt P70938, EC 5.3.1.24
  N-(5-phospho-beta-D-ribosyl)anthranilate = 1-(2-carboxyphenylamino)-1-deoxy-D-ribulose 5-phosphate [RHEA:21540]
Step 4 of 5: Indole-3-glycerol phosphate synthase, gene trpC (BMQ_4321), UniProt P70937, EC 4.1.1.48
  1-(2-carboxyphenylamino)-1-deoxy-D-ribulose 5-phosphate + H(+) = (1S,2R)-1-C-(indol-3-yl)glycerol 3-phosphate + CO2 + H2O [RHEA:23476]
